Gluconates
Homo sapiens, Comparative Toxicogenomics Database, MeSH D005942

Effects on cell and tissue processes:
- [shuanghuang shengbai affects carbohydrate metabolic process] which affects the abundance of Gluconates, in Lung, Cell Line, Tumor, Serum (PMID 36933457)
- [Uranium affects D-gluconate metabolic process] which results in increased secretion of Gluconates, in Kidney Tubules, Proximal, Epithelial Cells, Cell Line (PMID 35525329)
